# T-box(Cys) regulon

Organism: Clostridium acetobutylicum ATCC 824
Source: RegPrecise 3
Regulator type: RNA regulatory element
Size: 7 genes in 3 operons
Method: comparative genomics reconstruction; positions are relative to the first gene's start codon

Regulated operons:
Operon ubiG-mccB-mccA
  Element: TAAATACTGTGATAA... at -377 (score 98.1)
  ubiG (CAC0929): SAM-dependent methlytransferase UbiG
  mccB (CAC0930): Cystathionine gamma-lyase (EC 4.4.1.1)
  mccA (CAC0931): Cystathionine beta-synthase (EC 4.2.1.22)
Operon tcyA-tcyB-tcyC
  Element: GATTTGCTAGGATAA... at -327 (score 87.4)
  tcyA (CAC3325): L-Cystine ABC transporter, periplasmic cystine-binding protein TcyA
  tcyB (CAC3326): L-Cystine ABC transporter, permease protein TcyB
  tcyC (CAC3327): L-Cystine ABC transporter, ATP-binding protein TcyC
Operon cysE
  Element: GAAATGCTTTGATAA... at -269 (score 89)
  cysE (CAC0687): Serine acetyltransferase (EC 2.3.1.30)

Biological process: Amino acid metabolism
Effector: Cys-tRNA
Regulator family: RF00230
Regulog: T-box(Cys) - Clostridiaceae
